# ornithine lipid ester-linked acyl 2-hydroxylase
KEGG ortholog K22616
Symbol: olsC
EC: 1.14.11.58

Functional classification:
  KEGG Orthology (KO) > Not Included in Pathway or Brite > Unclassified: metabolism > Enzymes with EC numbers
  Enzymes > 1. Oxidoreductases > 1.14  Acting on paired donors, with incorporation or reduction of molecular oxygen > 1.14.11  With 2-oxoglutarate as one donor, and incorporation of one atom of oxygen into each donor > 1.14.11.58  ornithine lipid ester-linked acyl 2-hydroxylase

Cross-references:
  COG: COG3555

References:
  Rojas-Jimenez K et al. A ClC chloride channel homolog and ornithine-containing membrane lipids of Rhizobium tropici CIAT899 are involved in symbiotic efficiency and acid tolerance. Mol Plant Microbe Interact 18:1175-85 (2005) doi:10.1094/MPMI-18-1175
  Vences-Guzman MA et al. Hydroxylated ornithine lipids increase stress tolerance in Rhizobium tropici CIAT899. Mol Microbiol 79:1496-514 (2011) doi:10.1111/j.1365-2958.2011.07535.x
